Pathway figure: Summary of intracellular TLR4 signalling in platelets
Paper: Toll-Like Receptor 4 Signalling and Its Impact on Platelet Function, Thrombosis, and Haemostasis. Thomas M. Vallance, et al. Mediators Inflamm. 2017;2017:9605894. PMC5664350, F4
Text mining of the figure suggests these Homo sapiens genes: TIRAP, MYD88, IRAK4, IRAK2, IRAK1, TRAF6, GC, TRAF3, IRF3, TLR4

Caption: Summary of intracellular TLR4 signalling in platelets. Although the individual steps of the MyD88-dependent pathway have been observed, signalling in its entirety downstream of TLR4 has not been confirmed. Similar to nucleated cells, the proteins required for signalling through MyD88-dependent and -independent pathways are present in platelets but it is currently unclear how they mediate their effects. Signalling downstream of MyD88 can also be mediated by cGKI. The presences of TLR4, MyD88, IRAK1, TRAF6, TAK1, JNK, MAPK, IκBα, NF-κB, TRIF, TRAF3, TBK1, IKKε, and IRF3 have all been confirmed by immunoblot analysis [, ]. Question marks (?) denote aspects of the pathway that have not been confirmed.
